Organism: Homo sapiens
Specific function: Zinc-finger RNA-binding protein that destabilizes several cytoplasmic AU-rich element (ARE)-containing mRNA transcripts by promoting their poly(A) tail removal or deadenylation, and hence provide a mechanism for attenuating protein synthesis (PubMed:25106868, PubMed:14981510). Acts as a 3'-untranslated region (UTR) ARE mRNA-binding adapter protein to communicate signaling events to the mRNA decay machinery (PubMed:25106868). Functions by recruiting the CCR4-NOT deadenylase complex and probably other components of the cytoplasmic RNA decay machinery to the bound ARE-containing mRNAs, and hence promotes ARE-mediated mRNA deadenylation and decay processes (PubMed:25106868). Binds to 3'-UTR ARE of numerous mRNAs (PubMed:20506496, PubMed:25106868, PubMed:14981510). Promotes ARE-containing mRNA decay of the low-density lipoprotein (LDL) receptor (LDLR) mRNA in response to phorbol 12-myristate 13-acetate (PMA) treatment in a p38 MAPK-dependent manner (PubMed:25106868). Positively regulates early adipogenesis by promoting ARE-mediated mRNA decay of immediate early genes (IEGs). Plays a role in mature peripheral neuron integrity by promoting ARE-containing mRNA decay of the transcriptional repressor REST mRNA. Plays a role in ovulation and oocyte meiotic maturation by promoting ARE-mediated mRNA decay of the luteinizing hormone receptor LHCGR mRNA. Acts as a negative regulator of erythroid cell differentiation: promotes glucocorticoid-induced self-renewal of erythroid cells by binding mRNAs that are induced or highly expressed during terminal erythroid differentiation and promotes their degradation, preventing erythroid cell differentiation. In association with ZFP36L1 maintains quiescence on developing B lymphocytes by promoting ARE-mediated decay of several mRNAs encoding cell cycle regulators that help B cells progress through the cell cycle, and hence ensuring accurate variable-diversity-joining (VDJ) recombination process and functional immune cell formation. Together with ZFP36L1 is also necessary for thymocyte development and prevention of T-cell acute lymphoblastic leukemia (T-ALL) transformation by promoting ARE-mediated mRNA decay of the oncogenic transcription factor NOTCH1 mRNA.
Domains: zf-CCCH (PF00642), Tis11B_N (PF04553)

Pathways
Cellular senescence (map04218)

Associated metabolites
Phorbol 12-myristate 13-acetate

Gene Ontology
Biological process: negative regulation of mitotic cell cycle phase transition; hemopoiesis; 3'-UTR-mediated mRNA destabilization; negative regulation of stem cell differentiation; cellular response to granulocyte macrophage colony-stimulating factor stimulus; cellular response to transforming growth factor beta stimulus; cellular response to tumor necrosis factor; cellular response to epidermal growth factor stimulus; cellular response to glucocorticoid stimulus; mRNA catabolic process; ERK1 and ERK2 cascade; cellular response to fibroblast growth factor stimulus; definitive hemopoiesis; somatic stem cell maintenance; T cell differentiation in thymus; negative regulation of fat cell differentiation; regulation of mRNA stability; somatic stem cell division; regulation of B cell differentiation; response to wounding; positive regulation of nuclear-transcribed mRNA catabolic process, deadenylation-dependent decay; nuclear-transcribed mRNA catabolic process, deadenylation-dependent decay
Cellular component: nucleus; cytoplasm
Molecular function: mRNA 3'-UTR AU-rich region binding; RNA binding; metal ion binding

References
PMID 15815621, PMID 15489334, PMID 18669648, PMID 8545129, PMID 7835719, PMID 10367403

Protein: mRNA decay activator protein ZFP36L2 (gene ZFP36L2, UniProt P47974, HMDBP12184); also called Butyrate response factor 2, EGF-response factor 2, TPA-induced sequence 11d, Zinc finger protein 36, C3H1 type-like 2, ERF-2, ZFP36-like 2